Ortholog: glucans biosynthesis protein C
KEGG ortholog K11941
Symbol: mdoC
EC: 2.1.-.-

## Functional classification
- KEGG Orthology (KO) > Not Included in Pathway or Brite > Unclassified: metabolism > Enzymes with EC numbers

## Genes in model organisms
- Escherichia coli K-12 MG1655: opgC

## References
- Lacroix JM et al. The mdoC gene of Escherichia coli encodes a membrane protein that is required for succinylation of osmoregulated periplasmic glucans. J Bacteriol 181:3626-31 (1999) PMID:10368134
